Curated chemical-gene interactions, Comparative Toxicogenomics Database
Organism: Rattus norvegicus

The compound results in increased activity of protein:
- Cat (PMID 11275354)

Interactions in context:
- [the compound co-treated with difenoconazole] results in decreased activity of ACHE protein (PMID 25419412)

Effects on cell and tissue processes:
- the compound affects creatinine metabolic process, in Plasma (PMID 25419412)
- [the compound co-treated with difenoconazole] results in decreased regulation of cholesterol biosynthetic process, in Plasma (PMID 25419412)
- the compound affects regulation of thyroid hormone generation, in Plasma (PMID 25419412)

Compound: dichlorfop-methyl (MeSH C012891)
